iECSE_1348: Folate Metabolism
Organism: Escherichia coli SE11
9 reactions and 10 genes.

1. Glycolaldehyde dehydrogenase (GCALDD), EC 1.2.1.21
   Glycolaldehyde + H2O + NAD+ → Glycolate + 2 H+ + NADH  (cytosol)
   Genes: ECSE_1498

2. Aminomethyltransferase (FOMETRi), EC 2.1.2.10
   5-Formyltetrahydrofolate + H+ → H2O + 5,10-Methenyltetrahydrofolate  (cytosol)
   Genes: ECSE_3174

3. Methenyltetrahydrofolate cyclohydrolase (MTHFC), EC 3.5.4.9, 1.5.1.15
   H2O + 5,10-Methenyltetrahydrofolate ⇌ 10-Formyltetrahydrofolate + H+  (cytosol)
   Genes: ECSE_0554

4. Formyltetrahydrofolate deformylase (FTHFD), EC 3.5.1.10
   10-Formyltetrahydrofolate + H2O → Formate + H+ + 5,6,7,8-Tetrahydrofolate  (cytosol)
   Genes: ECSE_1282

5. Formate-tetrahydrofolate ligase (FTHFLi), EC 6.3.4.3
   ATP + Formate + 5,6,7,8-Tetrahydrofolate → 10-Formyltetrahydrofolate + ADP + Phosphate  (cytosol)

6. Glycine Cleavage System (GLYCL), EC 1.4.4.2, 1.8.1.4, 2.1.2.10
   Glycine + NAD+ + 5,6,7,8-Tetrahydrofolate → CO2 + 5,10-Methylenetetrahydrofolate + NADH + Ammonium  (cytosol)
   Genes: ECSE_3167 and ECSE_3166 and ECSE_3168 and ECSE_0116

7. Methylenetetrahydrofolate dehydrogenase (NADP) (MTHFD), EC 1.5.1.5
   5,10-Methylenetetrahydrofolate + NADP+ ⇌ 5,10-Methenyltetrahydrofolate + NADPH  (cytosol)
   Genes: ECSE_0554

8. Tetrahydrofolate aminomethyltransferase (THFAT), EC 2.1.2.10
   H2O + 5,10-Methenyltetrahydrofolate → 5-Formyltetrahydrofolate + H+  (cytosol)
   Genes: ECSE_2838

9. 5,10-methylenetetrahydrofolate reductase (NADH) (MTHFR2), EC 1.5.1.20
   2 H+ + 5,10-Methylenetetrahydrofolate + NADH → 5-Methyltetrahydrofolate + NAD+  (cytosol)
   Genes: ECSE_4235